Regulon: Rv0047c regulon
Species: Mycobacterium tuberculosis H37Rv
Database: CoryneRegNet 7
Regulator gene: hypothetical protein

Activated targets (3):
Operon starting at Rv0046c
  - Rv0047c, hypothetical protein: site AATATATCGAGG, experimental (Minch et al. 2015), PMID 25581030
Operon starting at Rv0097
  - nrp (Rv0101), peptide synthetase Nrp: experimental (Minch et al. 2015), PMID 25581030
- yrbE3A (Rv1964), integral membrane protein: site CTAGCAAGATACATCA, experimental (Minch et al. 2015), PMID 25581030

Repressed targets (3):
- ino1 (Rv0046c), inositol-3-phosphate synthase: site AATATATCGAGG, experimental (Minch et al. 2015), PMID 25581030
Operon starting at Rv0714
  - rpmD (Rv0722), 50S ribosomal protein L30: experimental (Minch et al. 2015), PMID 25581030
Operon starting at Rv3652
  - Rv3655c, hypothetical protein: experimental (Minch et al. 2015), PMID 25581030
